midostaurin-resistant FLT3 mutants

Organism: Homo sapiens
Source: Reactome R-HSA-9702600

Parent pathway: Drug resistance of FLT3 mutants

Midostaurin, also known as PKC412, is a type I tyrosine kinase inhibitor with activity against FLT3 (reviewed in Kazi and Roonstrand, 2019; Luskin and DeAngelo, 2017). This pathway describes FTL3 mutants that are resistant to inhibition by midostaurin.
PMID: 31066629, 29069942

Steps:

Step 1. midostaurin-resistant FLT3 mutants don't bind midostaurin
The following FLT3 mutants are resistant to inhibition by the type I TKI midostaurin:
FLT3 Y591_V592insVDFREYEYDH (Knapper et al, 2006)
FLT3 A627P (Williams et al, 2013)
FLT3 N676D (partial: Albers et al, 2013)
FLT3 N676K (Heidel et al, 2006)
FLT3 F691I (Albers et al, 2013)
FLT3 F691L (partial: Baker et al, 2013; Williams et al, 2013)
Failed reaction: it does not take place, and no products form. Normal inputs: PKC412 [cytosol] + midostaurin-resistant FLT3 mutants [plasma membrane]
Where:
  PKC412 = midostaurin [Guide to Pharmacology:5702]
  midostaurin-resistant FLT3 mutants = any of FLT3 Y591_V592insVDFREYEYDH dimer, FLT3 S451F dimer, FLT3 A627P dimer, FLT3 N676D dimer, FLT3 N676K dimer, FLT3 N676S dimer, FLT3 F691L dimer, FLT3 F691I dimer
  FLT3 Y591_V592insVDFREYEYDH dimer = complex of 2 FLT3 Y591_V592insVDFREYEYDH
  FLT3 Y591_V592insVDFREYEYDH: with Replacement of residues 591 to 592 by YVDFREYEYDHV
  FLT3 S451F dimer = complex of 2 FLT3 S451F
  FLT3 A627P dimer = complex of 2 FLT3 A627P
  FLT3 N676D dimer = complex of 2 FLT3 N676D
  FLT3 N676K dimer = complex of 2 FLT3 N676K
  FLT3 N676S dimer = complex of 2 FLT3 N676S
  FLT3 F691L dimer = complex of 2 FLT3 F691L
  FLT3 F691I dimer = complex of 2 FLT3 F691I
PMID: 16868253, 23969938, 22858906, 23392356, 16150941

Genes (1): FLT3